diaminochlorotriazine
Homo sapiens, Comparative Toxicogenomics Database, MeSH C526766

Interactions in context:
- diaminochlorotriazine results in increased activity of and results in increased ubiquitination of UBA1 protein (PMID 25714994)
